Signed pathway graph from Reactome. Organism: Homo sapiens.

- H+ activates or gives rise to (+) Ethylene oxide; Aflatoxin B1exo-8,9-epoxide-GSH; TPN; 2-Chloroethylene oxide; H2O
- O2 activates or gives rise to (+) Ethylene oxide; Aflatoxin B1exo-8,9-epoxide-GSH; TPN; 2-Chloroethylene oxide; H2O
- TPNH activates or gives rise to (+) Ethylene oxide; Aflatoxin B1exo-8,9-epoxide-GSH; TPN; 2-Chloroethylene oxide; H2O
- Aflatoxin B1 activates or gives rise to (+) H2O; TPN; Aflatoxin B1exo-8,9-epoxide-GSH
- Chloroethylene activates or gives rise to (+) TPN; 2-Chloroethylene oxide; H2O
- Ethylene activates or gives rise to (+) H2O; TPN; Ethylene oxide
- CYP1A1 activates or gives rise to (+) Ethylene oxide
- CYP2E1 activates or gives rise to (+) H2O
- CYP3A4 activates or gives rise to (+) Aflatoxin B1exo-8,9-epoxide-GSH

Genes (3): CYP1A1, CYP2E1, CYP3A4

Pathway: P450 Epoxidations